leupeptin
Mus musculus, Comparative Toxicogenomics Database, MeSH C032854

Leupeptin results in decreased degradation of protein:
- Plin1 (PMID 17488708)

Interactions in context:
- Fomepizole inhibits the reaction [leupeptin promotes the reaction [Acetaminophen results in increased activity of GPT protein]] (PMID 33458793)
- leupeptin promotes the reaction [Acetaminophen results in increased activity of GPT protein] (PMID 33458793)
- leupeptin promotes the reaction [Acetaminophen results in increased phosphorylation of MAPK8 protein] (PMID 33458793)
- leupeptin inhibits the reaction [Nelfinavir results in increased degradation of PLIN1 protein] (PMID 17488708)

Effects on cell and tissue processes:
- leupeptin inhibits the reaction [Copper Sulfate results in increased activation of cysteine-type endopeptidase activity], in Neurons, Cell Line, Tumor (PMID 25216733)
- leupeptin promotes the reaction [Acetaminophen results in increased apoptotic process], in Liver (PMID 33458793)
- leupeptin promotes the reaction [Hydrogen Peroxide results in increased autophagosome maturation], in Coronary Vessels, Muscle Cells (PMID 24912985)
- leupeptin promotes the reaction [Acetaminophen results in increased necrotic cell death], in Liver (PMID 33458793)
- leupeptin inhibits the reaction [Copper Sulfate results in increased positive regulation of cell death], in Neurons, Cell Line, Tumor (PMID 25216733)
- [Ammonium Chloride co-treated with leupeptin] inhibits the reaction [[manganese chloride results in increased abundance of Manganese] which results in decreased protein lipidation], in Astrocytes, Cells, Cultured (PMID 31690173)
- [Ammonium Chloride co-treated with leupeptin] inhibits the reaction [[manganese chloride results in increased abundance of Manganese] which results in decreased protein lipidation], in Corpus Striatum (PMID 31690173)
- leupeptin promotes the reaction [[Acetaminophen results in increased protein modification process] which results in increased abundance of acetaminophen cysteine], in Liver (PMID 33458793)
- leupeptin promotes the reaction [[Acetaminophen results in increased protein modification process] which results in increased abundance of acetaminophen cysteine], in Liver, Mitochondria (PMID 33458793)
- leupeptin promotes the reaction [[Acetaminophen results in increased protein modification process] which results in increased abundance of acetaminophen cysteine], in Plasma (PMID 33458793)
